Pathway: riboflavin biosynthesis
Organism: Anaeromyxobacter dehalogenans (strain 2CP-C)

Class: Cofactor biosynthesis

Sub-pathway: riboflavin from 2-hydroxy-3-oxobutyl phosphate and 5-amino-6-(D-ribitylamino)uracil
Step 1 of 2: 6,7-dimethyl-8-ribityllumazine synthase, gene ribH (Adeh_2739), UniProt Q2ILH7, EC 2.5.1.78
  (2S)-2-hydroxy-3-oxobutyl phosphate + 5-amino-6-(D-ribitylamino)uracil = 6,7-dimethyl-8-(1-D-ribityl)lumazine + phosphate + 2 H2O + H(+) [RHEA:26152]
  Evidence for the pathway: by sequence model
